Regulon: DosR regulon
Organism: Mycobacterium abscessus ATCC 19977
Source: RegPrecise 3
Regulator type: Transcription factor
Regulation mode: activator
Size: 8 genes in 5 operons
Method: comparative genomics reconstruction; positions are relative to the first gene's start codon
Biological process: Dormancy
Effector: Oxygen; Carbon monoxide; Nitric oxide
Regulator family: LuxR
Regulator locus tag: MAB_3891c
Regulog: DosR - Actinomycetales

Regulated operons:
- dosR-dosS. Site: TAGGGACCAAAGACCGTA at -132 (score 4.5). Genes: dosR (MAB_3891c): two component transcriptional regulator, DosR; dosS (MAB_3890c): two-component sensor histidine kinase, DosS.
- acg-usp. Sites: GTGGGACCGAAGTCACCA at -161 (score 3.7); CGGTGACTTCGGGCCCCT at -96 (score 3.9); CGGTGACCAAGGGCCCTG at -75 (score 4.5). Genes: acg (MAB_3903): nitroreductase; usp (MAB_3904): universal stress protein.
- Rv2004c. Sites: CAGGGCCCTTGGTCACCG at -117 (score 4.5); AGGGGCCCGAAGTCACCG at -96 (score 3.9); TGGTGACTTCGGTCCCAC at -31 (score 3.7). Genes: Rv2004c (MAB_3902c): hypothetical protein.
- MSMEG_3940-MAB_2490. Sites: CTGGGCCTTGGGTCCCAA at -182 (score 3.8); TATGGCCGAAAGTCACCA at -108 (score 3.9). Genes: MSMEG_3940 (MAB_2489): universal stress protein family protein; MAB_2490: hypothetical protein.
- desA. Site: GAGGGACCTTCGTCACTA at -96 (score 4.6). Genes: desA (MAB_3354): fatty acid desaturase.
